Clec4d: innate immunity interactions
Curated in InnateDB. Organism: Mus musculus.

- Clec4n physically interacts with Clec4d (physical interaction). anti bait coimmunoprecipitation, macrophage, bone marrow, PMID 23911656
- Syk interacts with Clec4d (physical association). anti bait coimmunoprecipitation, macrophage, ascites, PMID 22689578